Peroxisome in Rhodotorula toruloides
Subsystem of rhto, a genome-scale metabolic model of Rhodotorula toruloides. It holds 92 reactions and 20 genes.

1. acetyl-CoA C-acyltransferase (palmitoyl-CoA), EC 2.3.1.16
   3-oxooctadecanoyl-CoA + CoA -> acetyl-CoA + palmitoyl-CoA  (peroxisome)
   Genes: RHTO_00300 or RHTO_02848 or RHTO_07118
   Note: Included by getModelFromHomology

2. carnitine O-acetyltransferase, EC 2.3.1.7
   (R)-carnitine + acetyl-CoA -> CoA + O-acetylcarnitine  (peroxisome)
   Genes: RHTO_01064
   Note: Included by getModelFromHomology

3. acyl-CoA oxidase (hexadecanoyl-CoA), EC 1.3.3.6
   oxygen + palmitoyl-CoA -> hexadec-2-enoyl-CoA + hydrogen peroxide  (peroxisome)
   Genes: RHTO_03890
   Note: Included by getModelFromHomology

4. acetyl-CoA C-acyltransferase (tetracosanoyl-CoA), EC 2.3.1.16
   3-oxohexacosanoyl-CoA + CoA -> acetyl-CoA + tetracosanoyl-CoA  (peroxisome)
   Genes: RHTO_00300 or RHTO_02848 or RHTO_07118
   Note: Included by getModelFromHomology

5. acyl-CoA oxidase (tetracosanoyl-CoA), EC 1.3.3.6
   oxygen + tetracosanoyl-CoA -> hydrogen peroxide + trans-tetracos-2-enoyl-CoA  (peroxisome)
   Genes: RHTO_03890
   Note: Included by getModelFromHomology

6. acetyl-CoA C-acyltransferase (myristoyl-CoA), EC 2.3.1.16
   3-oxopalmitoyl-CoA + CoA -> acetyl-CoA + myristoyl-CoA  (peroxisome)
   Genes: RHTO_00300 or RHTO_02848 or RHTO_07118
   Note: Included by getModelFromHomology

7. acyl-CoA oxidase (tetradecanoyl-CoA), EC 1.3.3.6
   myristoyl-CoA + oxygen -> hydrogen peroxide + trans-tetradec-2-enoyl-CoA  (peroxisome)
   Genes: RHTO_03890
   Note: Included by getModelFromHomology

8. acetyl-CoA C-acyltransferase (lauroyl-CoA), EC 2.3.1.16
   3-oxotetradecanoyl-CoA + CoA -> acetyl-CoA + lauroyl-CoA  (peroxisome)
   Genes: RHTO_00300 or RHTO_02848 or RHTO_07118
   Note: Included by getModelFromHomology

9. acyl-CoA oxidase (dodecanoyl-CoA), EC 1.3.3.6
   lauroyl-CoA + oxygen -> hydrogen peroxide + trans-dodec-2-enoyl-CoA  (peroxisome)
   Genes: RHTO_03890
   Note: Included by getModelFromHomology

10. acetyl-CoA C-acyltransferase (octanoyl-CoA), EC 2.3.1.16
   3-oxodecanoyl-CoA + CoA -> acetyl-CoA + octanoyl-CoA  (peroxisome)
   Genes: RHTO_00300 or RHTO_02848 or RHTO_07118
   Note: Included by getModelFromHomology

11. acyl-CoA oxidase (octanoyl-CoA), EC 1.3.3.6
   octanoyl-CoA + oxygen -> hydrogen peroxide + trans-oct-2-enoyl-CoA  (peroxisome)
   Genes: RHTO_03890
   Note: Included by getModelFromHomology

12. acetyl-CoA C-acyltransferase (decanoyl-CoA), EC 2.3.1.16
   3-oxolauroyl-CoA + CoA -> acetyl-CoA + decanoyl-CoA  (peroxisome)
   Genes: RHTO_00300 or RHTO_02848 or RHTO_07118
   Note: Included by getModelFromHomology

13. acyl-CoA oxidase (decanoyl-CoA), EC 1.3.3.6
   decanoyl-CoA + oxygen -> hydrogen peroxide + trans-dec-2-enoyl-CoA  (peroxisome)
   Genes: RHTO_03890
   Note: Included by getModelFromHomology

14. alanine glyoxylate aminotransferase, EC 2.6.1.44
   glyoxylate + L-alanine -> L-glycine + pyruvate  (cytoplasm)
   Genes: RHTO_05191
   Note: Included by getModelFromHomology

15. carnitine O-acetyltransferase, EC 2.3.1.7
   (R)-carnitine + acetyl-CoA -> CoA + O-acetylcarnitine  (cytoplasm)
   Genes: RHTO_01903
   Note: Included by getModelFromHomology

16. carnitine O-acetyltransferase, EC 2.3.1.7
   CoA + O-acetylcarnitine -> (R)-carnitine + acetyl-CoA  (mitochondrion)
   Genes: RHTO_01064
   Note: Included by getModelFromHomology

17. catalase, EC 1.11.1.6
   2 hydrogen peroxide -> 2 H2O + oxygen  (cytoplasm)
   Genes: RHTO_01370
   Note: Included by getModelFromHomology

18. catalase, EC 1.11.1.6
   2 hydrogen peroxide -> 2 H2O + oxygen  (peroxisome)
   Genes: RHTO_01370 or RHTO_02929
   Note: Included by getModelFromHomology

19. fatty-acid--CoA ligase (decanoate), EC 6.2.1.3
   ATP + CoA + decanoate -> AMP + decanoyl-CoA + diphosphate  (peroxisome)
   Genes: RHTO_04941 or RHTO_04957
   Note: Included by getModelFromHomology

20. fatty-acid--CoA ligase (dodecanoate), EC 6.2.1.3
   ATP + CoA + laurate -> AMP + diphosphate + lauroyl-CoA  (peroxisome)
   Genes: RHTO_04941 or RHTO_04957
   Note: Included by getModelFromHomology

21. fatty-acid--CoA ligase (hexadecanoate), EC 6.2.1.3
   ATP + CoA + palmitate -> AMP + diphosphate + palmitoyl-CoA  (peroxisome)
   Genes: RHTO_04941 or RHTO_04957
   Note: Included by getModelFromHomology

22. fatty-acid--CoA ligase (octanoate), EC 6.2.1.3
   ATP + CoA + octanoate -> AMP + diphosphate + octanoyl-CoA  (peroxisome)
   Genes: RHTO_04941 or RHTO_04957
   Note: Included by getModelFromHomology

23. fatty-acid--CoA ligase (tetradecanoate), EC 6.2.1.3
   ATP + CoA + myristate -> AMP + diphosphate + myristoyl-CoA  (peroxisome)
   Genes: RHTO_04941 or RHTO_04957
   Note: Included by getModelFromHomology

24. isocitrate dehydrogenase (NADP), EC 1.1.1.42
   isocitrate + NADP(+) -> 2-oxoglutarate + CO2 + NADPH  (cytoplasm)
   Genes: RHTO_04315
   Note: Included by getModelFromHomology

25. mevalonate kinase (atp), EC 2.7.1.36
   (R)-mevalonate + ATP -> (R)-5-phosphomevalonic acid + ADP + H+  (cytoplasm)
   Genes: RHTO_02122
   Note: Identified by MENECO to produce biomass components

26. mevalonate kinase (ctp), EC 2.7.1.36
   (R)-mevalonate + CTP -> (R)-5-phosphomevalonic acid + CDP + H+  (cytoplasm)
   Genes: RHTO_02122
   Note: Identified by MENECO to produce biomass components

27. mevalonate kinase (gtp), EC 2.7.1.36
   (R)-mevalonate + GTP -> (R)-5-phosphomevalonic acid + GDP + H+  (cytoplasm)
   Genes: RHTO_02122
   Note: Identified by MENECO to produce biomass components

28. mevalonate kinase (UTP), EC 2.7.1.36
   (R)-mevalonate + UTP -> (R)-5-phosphomevalonic acid + H+ + UDP  (cytoplasm)
   Genes: RHTO_02122
   Note: Identified by MENECO to produce biomass components

29. NAD diphosphatase, EC 3.6.1.22
   H2O + NAD -> AMP + 2 H+ + NMN  (peroxisome)
   Genes: RHTO_04835
   Note: Included by getModelFromHomology

30. isocitrate dehydrogenase, EC 1.1.1.42
   isocitrate + NADP(+) -> 2-oxoglutarate + CO2 + NADPH  (mitochondrion)
   Genes: RHTO_04315
   Note: Included by getModelFromHomology

31. fatty-acid--CoA ligase (dodecanoate), ER membrane, EC 6.2.1.3
   CoA + ATP + laurate -> lauroyl-CoA + AMP + diphosphate  (endoplasmic reticulum membrane)
   Genes: RHTO_00058 or RHTO_04350
   Note: Included by getModelFromHomology

32. fatty-acid--CoA ligase (tetradecanoate), ER membrane, EC 6.2.1.3
   CoA + ATP + myristate -> myristoyl-CoA + AMP + diphosphate  (endoplasmic reticulum membrane)
   Genes: RHTO_00058 or RHTO_04350
   Note: Included by getModelFromHomology

33. fatty-acid--CoA ligase (hexadecanoate), ER membrane, EC 6.2.1.3
   CoA + ATP + palmitate -> palmitoyl-CoA + AMP + diphosphate  (endoplasmic reticulum membrane)
   Genes: RHTO_00058 or RHTO_04350
   Note: Included by getModelFromHomology

34. fatty-acid--CoA ligase (hexadecenoate), ER membrane, EC 6.2.1.3
   CoA + ATP + palmitoleate -> palmitoleoyl-CoA(4-) + AMP + diphosphate  (endoplasmic reticulum membrane)
   Genes: RHTO_00058 or RHTO_04350
   Note: Included by getModelFromHomology

35. fatty-acid--CoA ligase (octadecanoate), ER membrane, EC 6.2.1.3
   CoA + ATP + stearate -> stearoyl-CoA + AMP + diphosphate  (endoplasmic reticulum membrane)
   Genes: RHTO_00058 or RHTO_04350
   Note: Included by getModelFromHomology

36. fatty-acid--CoA ligase (octadecenoate), ER membrane, EC 6.2.1.3
   CoA + ATP + oleate -> oleoyl-CoA + AMP + diphosphate  (endoplasmic reticulum membrane)
   Genes: RHTO_00058 or RHTO_04350
   Note: Included by getModelFromHomology

37. fatty-acid--CoA ligase (dodecanoate), lipid particle, EC 6.2.1.3
   CoA + ATP + laurate -> diphosphate + AMP + lauroyl-CoA  (lipid particle)
   Genes: RHTO_00058 or RHTO_04350
   Note: Included by getModelFromHomology

38. fatty-acid--CoA ligase (tetradecanoate), lipid particle, EC 6.2.1.3
   CoA + ATP + myristate -> diphosphate + AMP + myristoyl-CoA  (lipid particle)
   Genes: RHTO_00058 or RHTO_04350
   Note: Included by getModelFromHomology

39. fatty-acid--CoA ligase (hexadecanoate), lipid particle, EC 6.2.1.3
   CoA + ATP + palmitate -> diphosphate + AMP + palmitoyl-CoA  (lipid particle)
   Genes: RHTO_00058 or RHTO_04350
   Note: Included by getModelFromHomology

40. fatty-acid--CoA ligase (hexadecenoate), lipid particle, EC 6.2.1.3
   CoA + ATP + palmitoleate -> diphosphate + AMP + palmitoleoyl-CoA(4-)  (lipid particle)
   Genes: RHTO_00058 or RHTO_04350
   Note: Included by getModelFromHomology

41. fatty-acid--CoA ligase (octadecanoate), lipid particle, EC 6.2.1.3
   CoA + ATP + stearate -> diphosphate + AMP + stearoyl-CoA  (lipid particle)
   Genes: RHTO_00058 or RHTO_04350
   Note: Included by getModelFromHomology

42. fatty-acid--CoA ligase (octadecenoate), lipid particle, EC 6.2.1.3
   CoA + ATP + oleate -> diphosphate + AMP + oleoyl-CoA  (lipid particle)
   Genes: RHTO_00058 or RHTO_04350
   Note: Included by getModelFromHomology

43. fatty-acid--CoA ligase (hexadecenoate), peroxisome, EC 6.2.1.3
   ATP + CoA + palmitoleate -> AMP + diphosphate + palmitoleoyl-CoA(4-)  (peroxisome)
   Genes: RHTO_04941 or RHTO_04957
   Note: Included by getModelFromHomology

44. acyl-CoA oxidase (palmitoleoyl-CoA), EC 1.3.3.6
   oxygen + palmitoleoyl-CoA(4-) -> hydrogen peroxide + trans-2,cis-9-hexadecadienoyl-CoA  (peroxisome)
   Genes: RHTO_03890
   Note: Included by getModelFromHomology

45. fatty-acid--CoA ligase (octadecanoate), peroxisome, EC 6.2.1.3
   ATP + CoA + stearate -> AMP + diphosphate + stearoyl-CoA  (peroxisome)
   Genes: RHTO_04941 or RHTO_04957
   Note: Included by getModelFromHomology

46. acyl-CoA oxidase (octadecanoyl-CoA), EC 1.3.3.6
   oxygen + stearoyl-CoA -> hydrogen peroxide + trans-octadec-2-enoyl-CoA  (peroxisome)
   Genes: RHTO_03890
   Note: Included by getModelFromHomology

47. fatty-acid--CoA ligase (octadecenoate), peroxisome, EC 6.2.1.3
   ATP + CoA + oleate -> AMP + diphosphate + oleoyl-CoA  (peroxisome)
   Genes: RHTO_04941 or RHTO_04957
   Note: Included by getModelFromHomology

48. acyl-CoA oxidase (oleoyl-CoA), EC 1.3.3.6
   oleoyl-CoA + oxygen -> hydrogen peroxide + trans-2,cis-9-octadecadienoyl-CoA  (peroxisome)
   Genes: RHTO_03890
   Note: Included by getModelFromHomology

49. fatty-acid--CoA ligase (arachidate), cell envelope, EC 6.2.1.3
   ATP + CoA + arachidate -> AMP + diphosphate + icosanoyl-CoA  (cell envelope)
   Genes: RHTO_00058 or RHTO_04350
   Note: Included by getModelFromHomology

50. fatty-acid--CoA ligase (behenate), cell envelope, EC 6.2.1.3
   ATP + CoA + behenate -> AMP + diphosphate + docosanoyl-CoA  (cell envelope)
   Genes: RHTO_00058 or RHTO_04350
   Note: Included by getModelFromHomology

51. fatty-acid--CoA ligase (lignoceric acid), cell envelope, EC 6.2.1.3
   ATP + CoA + lignoceric acid -> AMP + diphosphate + tetracosanoyl-CoA  (cell envelope)
   Genes: RHTO_00058 or RHTO_04350
   Note: Included by getModelFromHomology

52. fatty-acid--CoA ligase (cerotic acid), cell envelope, EC 6.2.1.3
   ATP + CoA + cerotic acid -> AMP + diphosphate + hexacosanoyl-CoA  (cell envelope)
   Genes: RHTO_00058 or RHTO_04350
   Note: Included by getModelFromHomology

53. fatty acyl-CoA transport via ABC system (C12:0)
   ATP [cytoplasm] + H2O [cytoplasm] + lauroyl-CoA [cytoplasm] -> ADP [cytoplasm] + H+ [cytoplasm] + lauroyl-CoA [peroxisome] + phosphate [cytoplasm]
   Genes: RHTO_06195 and RHTO_04105
   Note: Identified from homology to Yarrowia lipolytica

54. fatty acyl-CoA transport via ABC system (C14:0)
   ATP [cytoplasm] + H2O [cytoplasm] + myristoyl-CoA [cytoplasm] -> ADP [cytoplasm] + H+ [cytoplasm] + myristoyl-CoA [peroxisome] + phosphate [cytoplasm]
   Genes: RHTO_06195 and RHTO_04105
   Note: Identified from homology to Yarrowia lipolytica

55. fatty acyl-CoA transport via ABC system (C16:0)
   ATP [cytoplasm] + H2O [cytoplasm] + palmitoyl-CoA [cytoplasm] -> ADP [cytoplasm] + H+ [cytoplasm] + palmitoyl-CoA [peroxisome] + phosphate [cytoplasm]
   Genes: RHTO_06195 and RHTO_04105
   Note: Identified from homology to Yarrowia lipolytica

56. fatty acyl-CoA transport via ABC system (C16:1)
   ATP [cytoplasm] + H2O [cytoplasm] + palmitoleoyl-CoA(4-) [cytoplasm] -> ADP [cytoplasm] + H+ [cytoplasm] + phosphate [cytoplasm] + palmitoleoyl-CoA(4-) [peroxisome]
   Genes: RHTO_06195 and RHTO_04105
   Note: Identified from homology to Yarrowia lipolytica

57. fatty acyl-CoA transport via ABC system (C18:0)
   ATP [cytoplasm] + H2O [cytoplasm] + stearoyl-CoA [cytoplasm] -> ADP [cytoplasm] + H+ [cytoplasm] + phosphate [cytoplasm] + stearoyl-CoA [peroxisome]
   Genes: RHTO_06195 and RHTO_04105
   Note: Identified from homology to Yarrowia lipolytica

58. fatty acyl-CoA transport via ABC system (C18:1)
   ATP [cytoplasm] + H2O [cytoplasm] + oleoyl-CoA [cytoplasm] -> ADP [cytoplasm] + H+ [cytoplasm] + oleoyl-CoA [peroxisome] + phosphate [cytoplasm]
   Genes: RHTO_06195 and RHTO_04105
   Note: Identified from homology to Yarrowia lipolytica

59. fatty acyl-CoA transport via ABC system (C20:0)
   ATP [cytoplasm] + H2O [cytoplasm] + icosanoyl-CoA [cytoplasm] -> ADP [cytoplasm] + H+ [cytoplasm] + phosphate [cytoplasm] + icosanoyl-CoA [peroxisome]
   Genes: RHTO_06195 and RHTO_04105
   Note: Identified from homology to Yarrowia lipolytica

60. acyl-CoA oxidase (icosanoyl-CoA), EC 1.3.3.6
   oxygen + icosanoyl-CoA -> hydrogen peroxide + trans-icos-2-enoyl-CoA  (peroxisome)
   Genes: RHTO_03890
   Note: Included by getModelFromHomology

61. fatty acyl-CoA transport via ABC system (C22:0)
   ATP [cytoplasm] + H2O [cytoplasm] + docosanoyl-CoA [cytoplasm] -> ADP [cytoplasm] + H+ [cytoplasm] + phosphate [cytoplasm] + docosanoyl-CoA [peroxisome]
   Genes: RHTO_06195 and RHTO_04105
   Note: Identified from homology to Yarrowia lipolytica

62. acyl-CoA oxidase (docosanoyl-CoA), EC 1.3.3.6
   oxygen + docosanoyl-CoA -> hydrogen peroxide + trans-docos-2-enoyl-CoA  (peroxisome)
   Genes: RHTO_03890
   Note: Included by getModelFromHomology

63. fatty acyl-CoA transport via ABC system (C24:0)
   ATP [cytoplasm] + H2O [cytoplasm] + tetracosanoyl-CoA [cytoplasm] -> ADP [cytoplasm] + H+ [cytoplasm] + phosphate [cytoplasm] + tetracosanoyl-CoA [peroxisome]
   Genes: RHTO_06195 and RHTO_04105
   Note: Identified from homology to Yarrowia lipolytica

64. fatty acyl-CoA transport via ABC system (C26:0)
   ATP [cytoplasm] + H2O [cytoplasm] + hexacosanoyl-CoA [cytoplasm] -> ADP [cytoplasm] + H+ [cytoplasm] + hexacosanoyl-CoA [peroxisome] + phosphate [cytoplasm]
   Genes: RHTO_06195 and RHTO_04105
   Note: Identified from homology to Yarrowia lipolytica

65. acyl-CoA oxidase (hexacosanoyl-CoA), EC 1.3.3.6
   hexacosanoyl-CoA + oxygen -> hydrogen peroxide + trans-hexacos-2-enoyl-CoA  (peroxisome)
   Genes: RHTO_03890
   Note: Included by getModelFromHomology

66. acetyl-CoA C-acyltransferase (acetyl-CoA), EC 2.3.1.16
   CoA + acetoacetyl-CoA -> 2 acetyl-CoA  (peroxisome)
   Genes: RHTO_00300 or RHTO_02848 or RHTO_07118
   Note: Included by getModelFromHomology

67. acetyl-CoA C-acyltransferase (butanoyl-CoA), EC 2.3.1.16
   CoA + 3-oxohexanoyl-CoA -> acetyl-CoA + butanoyl-CoA  (peroxisome)
   Genes: RHTO_00300 or RHTO_02848 or RHTO_07118
   Note: Included by getModelFromHomology

68. acyl-CoA oxidase (butanoyl-CoA), EC 1.3.3.6
   oxygen + butanoyl-CoA -> hydrogen peroxide + but-2-enoyl-CoA  (peroxisome)
   Genes: RHTO_03890
   Note: Included by getModelFromHomology

69. acetyl-CoA C-acyltransferase (hexanoyl-CoA), EC 2.3.1.16
   CoA + 3-oxooctanoyl-CoA -> acetyl-CoA + hexanoyl-CoA  (peroxisome)
   Genes: RHTO_00300 or RHTO_02848 or RHTO_07118
   Note: Included by getModelFromHomology

70. acyl-CoA oxidase (hexanoyl-CoA), EC 1.3.3.6
   oxygen + hexanoyl-CoA -> hydrogen peroxide + trans-hex-2-enoyl-CoA  (peroxisome)
   Genes: RHTO_03890
   Note: Included by getModelFromHomology

71. acetyl-CoA C-acyltransferase (stearoyl-CoA), EC 2.3.1.16
   CoA + 3-oxoicosanoyl-CoA -> acetyl-CoA + stearoyl-CoA  (peroxisome)
   Genes: RHTO_00300 or RHTO_02848 or RHTO_07118
   Note: Included by getModelFromHomology

72. acetyl-CoA C-acyltransferase (icosanoyl-CoA), EC 2.3.1.16
   CoA + 3-oxodocosanoyl-CoA -> acetyl-CoA + icosanoyl-CoA  (peroxisome)
   Genes: RHTO_00300 or RHTO_02848 or RHTO_07118
   Note: Included by getModelFromHomology

73. acetyl-CoA C-acyltransferase (docosanoyl-CoA), EC 2.3.1.16
   CoA + 3-oxotetracosanoyl-CoA -> acetyl-CoA + docosanoyl-CoA  (peroxisome)
   Genes: RHTO_00300 or RHTO_02848 or RHTO_07118
   Note: Included by getModelFromHomology

74. acetyl-CoA C-acyltransferase (cis-tetradec-7-enoyl-CoA), EC 2.3.1.16
   CoA + 3-oxo-cis-hexadec-9-enoyl-CoA -> acetyl-CoA + cis-tetradec-7-enoyl-CoA  (peroxisome)
   Genes: RHTO_00300 or RHTO_02848 or RHTO_07118
   Note: Included by getModelFromHomology

75. acyl-CoA oxidase (cis-tetradec-7-enoyl-CoA), EC 1.3.3.6
   oxygen + cis-tetradec-7-enoyl-CoA -> hydrogen peroxide + trans-2,cis-7-tetradecadienoyl-CoA  (peroxisome)
   Genes: RHTO_03890
   Note: Included by getModelFromHomology

76. acetyl-CoA C-acyltransferase (cis-dodec-5-enoyl-CoA), EC 2.3.1.16
   CoA + 3-oxo-cis-tetradec-7-enoyl-CoA -> acetyl-CoA + cis-dodec-5-enoyl-CoA  (peroxisome)
   Genes: RHTO_00300 or RHTO_02848 or RHTO_07118
   Note: Included by getModelFromHomology

77. acyl-CoA oxidase (cis-dodec-5-enoyl-CoA), EC 1.3.3.6
   oxygen + cis-dodec-5-enoyl-CoA -> hydrogen peroxide + trans-2,cis-5-dodecadienoyl-CoA  (peroxisome)
   Genes: RHTO_03890
   Note: Included by getModelFromHomology

78. delta3,delta2-enoyl-CoA isomerase (trans-2,cis-5-dodecadienoyl-CoA), EC 5.3.3.8
   trans-2,cis-5-dodecadienoyl-CoA -> trans-3,cis-5-dodecadienoyl-CoA  (peroxisome)
   Genes: RHTO_06842
   Note: Included by getModelFromHomology

79. acetyl-CoA C-acyltransferase (cis-dec-3-enoyl-CoA), EC 2.3.1.16
   CoA + 3-oxo-cis-dodec-5-enoyl-CoA -> acetyl-CoA + cis-dec-3-enoyl-CoA  (peroxisome)
   Genes: RHTO_00300 or RHTO_02848 or RHTO_07118
   Note: Included by getModelFromHomology

80. delta3,delta2-enoyl-CoA isomerase (cis-dec-3-enoyl-CoA), EC 5.3.3.8
   cis-dec-3-enoyl-CoA -> trans-dec-2-enoyl-CoA  (peroxisome)
   Genes: RHTO_06842
   Note: Included by getModelFromHomology

81. acetyl-CoA C-acyltransferase (cis-hexadec-7-enoyl-CoA), EC 2.3.1.16
   CoA + 3-oxo-cis-octadec-9-enoyl-CoA -> acetyl-CoA + cis-hexadec-7-enoyl-CoA  (peroxisome)
   Genes: RHTO_00300 or RHTO_02848 or RHTO_07118
   Note: Included by getModelFromHomology

82. acyl-CoA oxidase (cis-hexadec-7-enoyl-CoA), EC 1.3.3.6
   oxygen + cis-hexadec-7-enoyl-CoA -> hydrogen peroxide + trans-2,cis-7-hexadecadienoyl-CoA  (peroxisome)
   Genes: RHTO_03890
   Note: Included by getModelFromHomology

83. acetyl-CoA C-acyltransferase (cis-tetradec-5-enoyl-CoA), EC 2.3.1.16
   CoA + 3-oxo-cis-hexadec-7-enoyl-CoA -> acetyl-CoA + cis-tetradec-5-enoyl-CoA  (peroxisome)
   Genes: RHTO_00300 or RHTO_02848 or RHTO_07118
   Note: Included by getModelFromHomology

84. acyl-CoA oxidase (cis-tetradec-5-enoyl-CoA), EC 1.3.3.6
   oxygen + cis-tetradec-5-enoyl-CoA -> hydrogen peroxide + trans-2,cis-5-tetradecadienoyl-CoA  (peroxisome)
   Genes: RHTO_03890
   Note: Included by getModelFromHomology

85. delta3,delta2-enoyl-CoA isomerase (trans-2,cis-5-tetradecadienoyl-CoA), EC 5.3.3.8
   trans-2,cis-5-tetradecadienoyl-CoA -> trans-3,cis-5-tetradecadienoyl-CoA  (peroxisome)
   Genes: RHTO_06842
   Note: Included by getModelFromHomology

86. acetyl-CoA C-acyltransferase (cis-dodec-3-enoyl-CoA), EC 2.3.1.16
   CoA + 3-oxo-cis-tetradec-5-enoyl-CoA -> acetyl-CoA + cis-dodec-3-enoyl-CoA  (peroxisome)
   Genes: RHTO_00300 or RHTO_02848 or RHTO_07118
   Note: Included by getModelFromHomology

87. delta3,delta2-enoyl-CoA isomerase (cis-dodec-3-enoyl-CoA), EC 5.3.3.8
   cis-dodec-3-enoyl-CoA -> trans-dodec-2-enoyl-CoA  (peroxisome)
   Genes: RHTO_06842
   Note: Included by getModelFromHomology

88. 2,4-dienoyl-CoA reductase (trans-2,trans-4-dodecadienoyl-CoA), EC 1.3.1.34
   H+ + NADPH + trans-2,trans-4-dodecadienoyl-CoA -> NADP(+) + trans-dodec-3-enoyl-CoA  (peroxisome)
   Genes: RHTO_06252
   Note: Included by getModelFromHomology

89. isocitrate dehydrogenase (NADP+), peroxisomal, EC 1.1.1.42
   isocitrate + NADP(+) -> 2-oxoglutarate + CO2 + NADPH  (peroxisome)
   Genes: RHTO_04315
   Note: Included by getModelFromHomology

90. delta3,delta2-enoyl-CoA isomerase (trans-dodec-3-enoyl-CoA), EC 5.3.3.8
   trans-dodec-3-enoyl-CoA -> trans-dodec-2-enoyl-CoA  (peroxisome)
   Genes: RHTO_06842
   Note: Included by getModelFromHomology

91. 2,4-dienoyl-CoA reductase (trans-2,trans-4-tetradecadienoyl-CoA), EC 1.3.1.34
   H+ + NADPH + trans-2,trans-4-tetradecadienoyl-CoA -> NADP(+) + trans-tetradec-3-enoyl-CoA  (peroxisome)
   Genes: RHTO_06252
   Note: Included by getModelFromHomology

92. delta3,delta2-enoyl-CoA isomerase (trans-tetradec-3-enoyl-CoA), EC 5.3.3.8
   trans-tetradec-3-enoyl-CoA -> trans-tetradec-2-enoyl-CoA  (peroxisome)
   Genes: RHTO_06842
   Note: Included by getModelFromHomology

Genes: RHTO_00300, RHTO_02848, RHTO_07118, RHTO_03890, RHTO_05191, RHTO_01903, RHTO_01064, RHTO_01370, RHTO_02929, RHTO_04941, RHTO_04957, RHTO_04315, RHTO_02122, RHTO_04835, RHTO_00058, RHTO_04350, RHTO_06195, RHTO_04105, RHTO_06842, RHTO_06252